p21 (RAC1) activated kinase 4
Class: enzyme
Family: PAKB subfamily
Genes: human PAK4; mouse Pak4; rat Pak4

Ligands:
1. AMG28 (inhibitor, inhibition; pIC50 7.0; human; PMID 36111834)
2. FRAX486 (inhibitor, inhibition; pIC50 6.1; human; PMID 23509247)
3. FRAX597 (inhibitor, inhibition; pIC50 5.0; human; PMID 23960073)
4. GSK690693 (inhibitor, inhibition; pIC50 8.0; human; PMID 18800763)
5. PF-3758309 (inhibitor, inhibition, non-selective; pKi 7.8; human; PMID 24432870)
6. compound 4 [PMID: 24432870] (inhibitor, inhibition, family selective; pIC50 8.1; human; PMID 26191365)